L-Methionine_biomass (cpd29810) in ModelSEED biochemistry

Formed in:
- L-Methionyl-tRNA <=> tRNA(Met) + L-Methionine_biomass (rxn31119)
- L-Methionine <=> L-Methionine_biomass (rxn34280)